Organisms with evidence: Pseudomonas sp. P51, Paraburkholderia phenoliruptrix, Cupriavidus pinatubonensis JMP134, Sphingobium indicum, Pseudomonas knackmussii, Corynebacterium glutamicum ATCC 13032, Rhizobium sp. MTP-10005, Rhodococcus jostii RHA1, Rhodococcus opacus, Sphingobium chlorophenolicum, Hydrogenophaga intermedia
Source: MetaCyc
The source copy stores no step order; order and directions below are inferred from shared metabolites.

Reaction steps:
1. 3,4,6-trichlorocatechol + oxygen => 2,3,5-trichloro-cis,cis-muconate + H+ (EC 1.13.11.M6)
   enzyme: 3,4,6-trichlorocatechol 1,2-dioxygenase [Pseudomonas sp. P51], encoded by tcbC (P27098); cofactors: Fe3+
2. 2,3,5-trichloro-cis,cis-muconate + H+ => 2-chloro-2-(2,4-dichloro-5-oxofuran-2-yl)acetate (EC 5.5.1.-)
   enzyme: 2,3,5-trichloro-cis,cis-muconate cycloisomerase [Pseudomonas sp. P51], encoded by tcbD (P27099)
3. 2-chloro-2-(2,4-dichloro-5-oxofuran-2-yl)acetate => 2,5-dichloro-trans-dienelactone + chloride + H+ (spontaneous)
4. 2,5-dichloro-trans-dienelactone + H2O => 2,5-dichloromaleylacetate + H+ (EC 3.1.1.45)
   enzyme: 2,5-dichloro-trans-dienelactone hydrolase [Pseudomonas sp. P51], encoded by tcbE (P27100)
5. 2,5-dichloromaleylacetate + NAD(P)H + H+ => 2,5-dichloro-3-oxoadipate + NAD(P)+ (EC 1.3.1.32)
   enzyme: 2,5-dichloromaleylacetate reductase [Pseudomonas sp. P51], encoded by tcbF (P27101)
6. 2,5-dichloro-3-oxoadipate => 5-chloromaleylacetate + chloride + H+ (spontaneous)
7. 5-chloromaleylacetate + NAD(P)H + H+ => 5-chloro-3-oxoadipate + NAD(P)+ (EC 1.3.1.32)
   enzyme: 5-chloromaleylacetate reductase [Pseudomonas sp. P51], encoded by tcbF (P27101)
8. 5-chloro-3-oxoadipate => 2-maleylacetate + chloride + H+ (spontaneous)
9. 2-maleylacetate + NAD(P)H + H+ => 3-oxoadipate + NAD(P)+ (EC 1.3.1.32)
   enzyme: maleylacetate reductase, encoded by pnpE (C1I208)
   enzyme: maleylacetate reductase [Burkholderia phenoliruptrix], encoded by tftE (Q45072)
   enzyme: 2-maleylacetate reductase [Ralstonia eutropha], encoded by tcpD (Q471H8)
   enzyme: maleylacetate reductase [Sphingobium japonicum], encoded by linF (SJA_C2-04820)
   enzyme: 2-maleylacetate reductase, encoded by clcE
   enzyme: maleylacetate reductase [Pseudomonas knackmussii], encoded by clcE (O30847)
   enzyme: maleylacetate reductase [Ralstonia eutropha], encoded by tfdFI (Reut_D6463)
   enzyme: maleylacetate reductase [Corynebacterium glutamicum], encoded by Cgl1159 (Q8NR93), Cgl3057 (Q8NL91)
   enzyme: maleylacetate reductase [Rhizobium sp. MTP-10005], encoded by graC (A1IIX4)
   enzyme: maleylacetate reductase [Rhodococcus jostii], encoded by tsdD (Q0SFL7)
   enzyme: maleylacetate reductase [Rhodococcus opacus], encoded by macA (O84992)
   enzyme: 2-maleylacetate reductase [Pseudomonas sp. P51], encoded by tcbF (P27101)
   enzyme: maleylacetate reductase [Sphingobium chlorophenolicum], encoded by pcpE (Q8KN40)
   enzyme: 2-maleylacetate reductase [Hydrogenophaga intermedia], encoded by MAR

Genes (17): tcbC, tcbD, tcbE, tcbF, pnpE, tftE, tcpD, linF, clcE, tfdFI, Cgl1159, graC, tsdD, macA, pcpE, Cgl3057, MAR

Pathway name: 3,4,6-trichlorocatechol degradation

Identifier: PWY-6094
Pathway class: Chlorocatechol Degradation
Linked pathways: 3-oxoadipate -> 3-oxoadipate degradation
Expected taxonomic range: Bacteria
Key reactions: 3,4,6-trichlorocatechol 1,2-dioxygenase
